Curated chemical-gene interactions, Comparative Toxicogenomics Database
Organism: Homo sapiens

The compound results in increased expression of mRNA:
- GCLC, GCLM, NQO1 (PMID 22851183)
- ABCB11 (PMID 12525500)
- CBR3 (PMID 20806931)
- CYP3A4 (PMID 15075359)

The compound results in decreased expression of mRNA:
- DNMT1, DNMT3A, DNMT3B (PMID 23593078)
- ABCG5, ADH1A (PMID 34767876)
- NR1I2 (PMID 29933105)

The compound results in increased activity of protein:
- CASP3, CASP8, CASP9, MAPK8 (PMID 17475222)
- NR1I2 (PMID 15075359)
- TNF (PMID 15322087)

The compound results in decreased expression of protein:
- DNMT1, HDAC1, MECP2 (PMID 23593078)
- CCND1, CDK1 (PMID 17475222)

The compound results in increased expression of protein:
- CDKN1A, CDKN1B (PMID 17475222)

The compound results in decreased activity of protein:
- NR1H4 (PMID 25257666)
- NR1I2 (PMID 12705905)

The compound results in increased cleavage of protein:
- BID (PMID 17475222)

The compound affects the localization of protein:
- CYC1 (PMID 17475222)

Interactions in context:
- [the compound co-treated with Chenodeoxycholic Acid] results in increased expression of ABCB11 mRNA (PMID 12525500)
- [the compound co-treated with GW 4064] results in increased expression of ABCB11 mRNA (PMID 12525500)
- the compound inhibits the reaction [alisol B 23-acetate results in increased expression of ABCB11 protein] (PMID 35523117)
- the compound inhibits the reaction [Bile Acids and Salts results in increased expression of ABCB11 mRNA] (PMID 12705905)
- the compound inhibits the reaction [GW 4064 results in increased expression of ABCB11 mRNA] (PMID 34767876)
- the compound inhibits the reaction [NR1H4 protein results in increased expression of ABCB11 mRNA] (PMID 12705905)
- GW 4064 inhibits the reaction [the compound results in decreased expression of ABCG5 mRNA] (PMID 34767876)
- the compound inhibits the reaction [alisol B 23-acetate results in increased expression of ABCG5 protein] (PMID 35523117)
- the compound inhibits the reaction [GW 4064 results in increased expression of ABCG5 mRNA] (PMID 34767876)
- the compound inhibits the reaction [alisol B 23-acetate results in increased expression of ABCG8 protein] (PMID 35523117)
- the compound inhibits the reaction [Oxygen deficiency results in increased expression of ACTA2 protein] (PMID 35123992)
- GW 4064 inhibits the reaction [the compound results in decreased expression of ADH1A mRNA] (PMID 34767876)
- the compound inhibits the reaction [GW 4064 results in increased expression of ADH1A mRNA] (PMID 34767876)
- the compound inhibits the reaction [TNF protein results in increased expression of BCL2 mRNA] (PMID 15322087)
- the compound inhibits the reaction [TNF protein results in increased expression of BCL2A1 mRNA] (PMID 15322087)
- the compound inhibits the reaction [TNF protein results in increased expression of BIRC2 mRNA] (PMID 15322087)
- the compound inhibits the reaction [TNF protein results in increased expression of BIRC5 mRNA] (PMID 15322087)
- the compound inhibits the reaction [TNF protein results in increased expression of CCND1 mRNA] (PMID 15322087)
- the compound inhibits the reaction [TNF protein results in increased expression of CFLAR mRNA] (PMID 15322087)
- the compound inhibits the reaction [alisol B 23-acetate results in increased expression of CYP27A1 protein] (PMID 35523117)
- the compound inhibits the reaction [alisol B 23-acetate results in decreased expression of CYP7A1 protein] (PMID 35523117)
- the compound inhibits the reaction [NR1I2 protein results in increased expression of CYP7A1 mRNA] (PMID 12705905)
- the compound inhibits the reaction [alisol B 23-acetate results in increased expression of CYP7B1 protein] (PMID 35523117)
- the compound inhibits the reaction [alisol B 23-acetate results in decreased expression of CYP8B1 protein] (PMID 35523117)
- the compound inhibits the reaction [IL1B protein results in increased activity of NFKB1 protein] (PMID 15322087)
- the compound inhibits the reaction [IL1B protein results in increased activity of RELA protein] (PMID 15322087)
- KL protein affects the reaction [the compound inhibits the reaction [Oxygen deficiency results in increased expression of TP53 protein]] (PMID 35123992)
- the compound inhibits the reaction [Oxygen deficiency results in decreased expression of KL protein] (PMID 35123992)
- the compound inhibits the reaction [TNF protein results in increased expression of MMP9 mRNA] (PMID 15322087)
- the compound inhibits the reaction [TNF protein results in increased expression of MYC mRNA] (PMID 15322087)
- the compound inhibits the reaction [Chenodeoxycholic Acid promotes the reaction [NCOA2 protein modified form binds to NR1H4 protein]] (PMID 27773686)
- the compound inhibits the reaction [Hydrogen Peroxide results in increased activity of NFKB1 protein] (PMID 15322087)
- the compound inhibits the reaction [Okadaic Acid results in increased activity of NFKB1 protein] (PMID 15322087)
- the compound inhibits the reaction [Tetradecanoylphorbol Acetate results in increased activity of NFKB1 protein] (PMID 15322087)
- the compound inhibits the reaction [TNF protein results in increased activity of NFKB1 protein] (PMID 15322087)
- the compound inhibits the reaction [TNF protein results in increased degradation of NFKBIA protein] (PMID 15322087)
- the compound inhibits the reaction [TNF protein results in increased phosphorylation of NFKBIA protein] (PMID 15322087)
- the compound inhibits the reaction [alisol B 23-acetate results in increased expression of NR0B2 protein] (PMID 35523117)
- the compound inhibits the reaction [Imatinib Mesylate results in increased expression of NR0B2 mRNA] (PMID 22414727)
- 22,23-dihydroavermectin B(1)a inhibits the reaction [the compound results in decreased activity of NR1H4 protein] (PMID 25257666)
- 2,3,5,6-tetrafluoro-4-methylbenzyl (Z)-(1RS)-cis-3-(2-chloro-3,3,3-trifluoroprop-1-enyl)-2,2-dimethylcyclopropanecarboxylate inhibits the reaction [the compound results in decreased activity of NR1H4 protein] (PMID 25257666)
- abamectin inhibits the reaction [the compound results in decreased activity of NR1H4 protein] (PMID 25257666)
- Albendazole inhibits the reaction [the compound results in decreased activity of NR1H4 protein] (PMID 25257666)
- albendazole sulfoxide inhibits the reaction [the compound results in decreased activity of NR1H4 protein] (PMID 25257666)
- alvocidib inhibits the reaction [the compound results in decreased activity of NR1H4 protein] (PMID 25257666)
- Apigenin inhibits the reaction [the compound results in decreased activity of NR1H4 protein] (PMID 25257666)
- benidipine inhibits the reaction [the compound results in decreased activity of NR1H4 protein] (PMID 25257666)
- Benomyl inhibits the reaction [the compound results in decreased activity of NR1H4 protein] (PMID 25257666)
- bifenthrin inhibits the reaction [the compound results in decreased activity of NR1H4 protein] (PMID 25257666)
- biochanin A inhibits the reaction [the compound results in decreased activity of NR1H4 protein] (PMID 25257666)
- Bortezomib inhibits the reaction [the compound results in decreased activity of NR1H4 protein] (PMID 25257666)
- carbendazim inhibits the reaction [the compound results in decreased activity of NR1H4 protein] (PMID 25257666)
- chrysin inhibits the reaction [the compound results in decreased activity of NR1H4 protein] (PMID 25257666)
- ciclobendazole inhibits the reaction [the compound results in decreased activity of NR1H4 protein] (PMID 25257666)
- cilnidipine inhibits the reaction [the compound results in decreased activity of NR1H4 protein] (PMID 25257666)
- Colchicine inhibits the reaction [the compound results in decreased activity of NR1H4 protein] (PMID 25257666)
- cyfluthrin inhibits the reaction [the compound results in decreased activity of NR1H4 protein] (PMID 25257666)
- cyhalothrin inhibits the reaction [the compound results in decreased activity of NR1H4 protein] (PMID 25257666)
- cypermethrin inhibits the reaction [the compound results in decreased activity of NR1H4 protein] (PMID 25257666)
- Dactinomycin inhibits the reaction [the compound results in decreased activity of NR1H4 protein] (PMID 25257666)
- Daunorubicin inhibits the reaction [the compound results in decreased activity of NR1H4 protein] (PMID 25257666)
- decamethrin inhibits the reaction [the compound results in decreased activity of NR1H4 protein] (PMID 25257666)
- Digoxin inhibits the reaction [the compound results in decreased activity of NR1H4 protein] (PMID 25257666)
- diphenadione inhibits the reaction [the compound results in decreased activity of NR1H4 protein] (PMID 25257666)
- Dipyridamole inhibits the reaction [the compound results in decreased activity of NR1H4 protein] (PMID 25257666)
- Docetaxel inhibits the reaction [the compound results in decreased activity of NR1H4 protein] (PMID 25257666)
- doramectin inhibits the reaction [the compound results in decreased activity of NR1H4 protein] (PMID 25257666)
- Doxorubicin inhibits the reaction [the compound results in decreased activity of NR1H4 protein] (PMID 25257666)
- emamectin inhibits the reaction [the compound results in decreased activity of NR1H4 protein] (PMID 25257666)
- Emetine inhibits the reaction [the compound results in decreased activity of NR1H4 protein] (PMID 25257666)
- enzastaurin inhibits the reaction [the compound results in decreased activity of NR1H4 protein] (PMID 25257666)
- Epirubicin inhibits the reaction [the compound results in decreased activity of NR1H4 protein] (PMID 25257666)
- Estradiol inhibits the reaction [the compound results in decreased activity of NR1H4 protein] (PMID 25257666)
- Ethacridine inhibits the reaction [the compound results in decreased activity of NR1H4 protein] (PMID 25257666)
- Ethinyl Estradiol inhibits the reaction [the compound results in decreased activity of NR1H4 protein] (PMID 25257666)
- Ethylestrenol inhibits the reaction [the compound results in decreased activity of NR1H4 protein] (PMID 25257666)
- Fenbendazole inhibits the reaction [the compound results in decreased activity of NR1H4 protein] (PMID 25257666)
- fenvalerate inhibits the reaction [the compound results in decreased activity of NR1H4 protein] (PMID 25257666)
- flucythrinate inhibits the reaction [the compound results in decreased activity of NR1H4 protein] (PMID 25257666)
- fluvalinate inhibits the reaction [the compound results in decreased activity of NR1H4 protein] (PMID 25257666)
- Fulvestrant inhibits the reaction [the compound results in decreased activity of NR1H4 protein] (PMID 25257666)
- Genistein inhibits the reaction [the compound results in decreased activity of NR1H4 protein] (PMID 25257666)
- Griseofulvin inhibits the reaction [the compound results in decreased activity of NR1H4 protein] (PMID 25257666)
- Idarubicin inhibits the reaction [the compound results in decreased activity of NR1H4 protein] (PMID 25257666)
- Isotretinoin inhibits the reaction [the compound results in decreased activity of NR1H4 protein] (PMID 25257666)
- kadethrin inhibits the reaction [the compound results in decreased activity of NR1H4 protein] (PMID 25257666)
- lacidipine inhibits the reaction [the compound results in decreased activity of NR1H4 protein] (PMID 25257666)
- lercanidipine inhibits the reaction [the compound results in decreased activity of NR1H4 protein] (PMID 25257666)
- Lithocholic Acid inhibits the reaction [the compound results in decreased activity of NR1H4 protein] (PMID 25257666)
- manidipine inhibits the reaction [the compound results in decreased activity of NR1H4 protein] (PMID 25257666)
- Mebendazole inhibits the reaction [the compound results in decreased activity of NR1H4 protein] (PMID 25257666)
- methoxy-morpholinyl-doxorubicin inhibits the reaction [the compound results in decreased activity of NR1H4 protein] (PMID 25257666)
- Mitomycin inhibits the reaction [the compound results in decreased activity of NR1H4 protein] (PMID 25257666)
- moxidectin inhibits the reaction [the compound results in decreased activity of NR1H4 protein] (PMID 25257666)
- Nicardipine inhibits the reaction [the compound results in decreased activity of NR1H4 protein] (PMID 25257666)
- Nifedipine inhibits the reaction [the compound results in decreased activity of NR1H4 protein] (PMID 25257666)
- Nimodipine inhibits the reaction [the compound results in decreased activity of NR1H4 protein] (PMID 25257666)
- Nisoldipine inhibits the reaction [the compound results in decreased activity of NR1H4 protein] (PMID 25257666)
- Nocodazole inhibits the reaction [the compound results in decreased activity of NR1H4 protein] (PMID 25257666)
- NR1H4 protein promotes the reaction [the compound results in increased abundance of Lipids] (PMID 20079722)
- oxfendazole inhibits the reaction [the compound results in decreased activity of NR1H4 protein] (PMID 25257666)
- oxibendazole inhibits the reaction [the compound results in decreased activity of NR1H4 protein] (PMID 25257666)
- parbendazole inhibits the reaction [the compound results in decreased activity of NR1H4 protein] (PMID 25257666)
- phenothrin inhibits the reaction [the compound results in decreased activity of NR1H4 protein] (PMID 25257666)
- picropodophyllin inhibits the reaction [the compound results in decreased activity of NR1H4 protein] (PMID 25257666)
- pirarubicin inhibits the reaction [the compound results in decreased activity of NR1H4 protein] (PMID 25257666)
- Podophyllotoxin inhibits the reaction [the compound results in decreased activity of NR1H4 protein] (PMID 25257666)
- the compound inhibits the reaction [alisol B 23-acetate results in increased expression of NR1H4 protein] (PMID 35523117)
- the compound inhibits the reaction [Imatinib Mesylate results in increased activity of NR1H4 protein] (PMID 22414727)
- Proflavine inhibits the reaction [the compound results in decreased activity of NR1H4 protein] (PMID 25257666)
- selamectin inhibits the reaction [the compound results in decreased activity of NR1H4 protein] (PMID 25257666)
- Simendan inhibits the reaction [the compound results in decreased activity of NR1H4 protein] (PMID 25257666)
- ST 1481 inhibits the reaction [the compound results in decreased activity of NR1H4 protein] (PMID 25257666)
- surinabant inhibits the reaction [the compound results in decreased activity of NR1H4 protein] (PMID 25257666)
- Tretinoin inhibits the reaction [the compound results in decreased activity of NR1H4 protein] (PMID 25257666)
- Ursodeoxycholic Acid inhibits the reaction [the compound results in decreased activity of NR1H4 protein] (PMID 25257666)
- Vinblastine inhibits the reaction [the compound results in decreased activity of NR1H4 protein] (PMID 25257666)
- Vincristine inhibits the reaction [the compound results in decreased activity of NR1H4 protein] (PMID 25257666)
- Vinorelbine inhibits the reaction [the compound results in decreased activity of NR1H4 protein] (PMID 25257666)
- the compound inhibits the reaction [Thapsigargin results in decreased expression of NR1I2 mRNA] (PMID 25616597)
- the compound inhibits the reaction [TNF protein results in increased expression of PTGS2 mRNA] (PMID 15322087)
- the compound inhibits the reaction [Hydrogen Peroxide results in increased activity of RELA protein] (PMID 15322087)
- the compound inhibits the reaction [Okadaic Acid results in increased activity of RELA protein] (PMID 15322087)
- the compound inhibits the reaction [Tetradecanoylphorbol Acetate results in increased activity of RELA protein] (PMID 15322087)
- the compound inhibits the reaction [TNF protein results in increased activity of RELA protein] (PMID 15322087)
- the compound inhibits the reaction [TNF protein results in increased phosphorylation of and affects the localization of RELA protein] (PMID 15322087)
- the compound inhibits the reaction [Oxygen deficiency results in increased expression of TGFB1 protein] (PMID 35123992)
- the compound inhibits the reaction [TNF protein results in increased expression of TRAF1 mRNA] (PMID 15322087)
- the compound inhibits the reaction [TNF protein results in increased expression of VEGFA mRNA] (PMID 15322087)
- the compound inhibits the reaction [TNF protein results in increased expression of XIAP mRNA] (PMID 15322087)
- the compound inhibits the reaction [Oxygen deficiency results in increased expression of TP53 protein] (PMID 35123992)

Effects on cell and tissue processes:
- KL protein affects the reaction [the compound inhibits the reaction [Oxygen deficiency results in increased apoptotic process]], in Kidney Tubules, Proximal, Cell Line, Transformed (PMID 35123992)
- the compound inhibits the reaction [Oxygen deficiency results in increased apoptotic process], in Kidney Tubules, Proximal, Cell Line, Transformed (PMID 35123992)
- KL protein affects the reaction [the compound inhibits the reaction [Oxygen deficiency results in decreased cellular metabolic process]], in Kidney Tubules, Proximal, Cell Line, Transformed (PMID 35123992)
- the compound inhibits the reaction [Oxygen deficiency results in decreased cellular metabolic process], in Kidney Tubules, Proximal, Cell Line, Transformed (PMID 35123992)
- the compound inhibits the reaction [[Oxygen deficiency affects mitotic cell cycle process] which results in increased G2/M transition of mitotic cell cycle], in Kidney Tubules, Proximal, Cell Line, Transformed (PMID 35123992)
- the compound inhibits the reaction [alisol B 23-acetate results in decreased lipid droplet formation], in Hepatocytes (PMID 35523117)
- the compound inhibits the reaction [alisol B 23-acetate results in decreased lipid import into cell], in Hepatocytes (PMID 35523117)
- the compound inhibits the reaction [[alisol B 23-acetate results in increased negative regulation of bile acid biosynthetic process] which results in decreased abundance of Bile Acids and Salts], in Hepatocytes (PMID 35523117)
- the compound inhibits the reaction [[alisol B 23-acetate results in increased negative regulation of cholesterol biosynthetic process] which results in decreased abundance of Cholesterol], in Hepatocytes (PMID 35523117)

Compound: pregna-4,17-diene-3,16-dione (MeSH C023617)
